A KEGG ortholog group

[Reactions catalysed]
  Thiosulfate + 5 H2O + 8 Ferricytochrome c <=> 2 Sulfate + 8 Ferrocytochrome c + 10 H+ (R10151)
  [SoxY protein]-S-sulfosulfanyl-L-cysteine + H2O <=> [SoxY protein]-S-sulfanyl-L-cysteine + Sulfate (R12096)
  [SoxY protein]-S-(2-sulfodisulfanyl)-L-cysteine + H2O <=> [SoxY protein]-S-disulfanyl-L-cysteine + Sulfate (R12097)

[Pathways]
  Sulfur metabolism (map00920)
  Metabolic pathways (map01100)
  Microbial metabolism in diverse environments (map01120)
  Sulfur cycle (map01320)

[Modules]
  Sulfur oxidation, SOX system, thiosulfate => sulfate (M00595)

[Functional classification]
  Enzymes > 3. Hydrolases > 3.1  Acting on ester bonds > 3.1.6  Sulfuric-ester hydrolases > 3.1.6.20  this ortholog

The ortholog described above: S-sulfosulfanyl-L-cysteine sulfohydrolase
KEGG ortholog K17224
Symbol: soxB
EC: 3.1.6.20

[Cross-references]
  COG: COG0737

[References]
  Hensen D et al. Thiosulphate oxidation in the phototrophic sulphur bacterium Allochromatium vinosum. Mol Microbiol 62:794-810 (2006) doi:10.1111/j.1365-2958.2006.05408.x
  Falkenby LG et al. Quantitative proteomics of Chlorobaculum tepidum: insights into the sulfur metabolism of a phototrophic green sulfur bacterium. FEMS Microbiol Lett 323:142-50 (2011) doi:10.1111/j.1574-6968.2011.02370.x
